(-)-dehydrodiconiferyl acid aldehyde gem-diol (cpd35411) in ModelSEED biochemistry

formula C20H19O8, charge -1, mass 387.365; SMILES COc1cc([C@@H]2Oc3c(OC)cc(/C=C/C(=O)[O-])cc3[C@H]2C(O)O)ccc1O; InChIKey CRNUHUFIZWEHLT-VCPQXCNPSA-M

Synonyms: (-)-dehydrodiconiferyl acid aldehyde hydrate

MetaCyc CPD-19313

Consumed in:
- ETR-Quinones + (-)-dehydrodiconiferyl acid aldehyde gem-diol <=> H+ + ETR-Quinols + (-)-DCA-CC (rxn45406)
- (-)-dehydrodiconiferyl acid aldehyde gem-diol => H2O + (-)-DCA-CL (rxn47374)